Ak2: innate immunity interactions
Curated in InnateDB. Organism: Mus musculus.

- Complex of 291 interactors (physical association; G3bp1 rna, Mug1 rna, Sepsecs rna, Kif24 rna, Rtn3 rna, Tmem210 rna, Bpifb5 rna, Bcas1 rna, Mamld1 rna, 4933411K16Rik rna, Mfge8 rna, Tead3 rna, Cope rna, P4htm rna, Dnttip1 rna, Rab11fip2 rna, Dnajc10 rna, Src rna, Fbxo28 rna, Fstl4 rna, Mrpl15 rna, Zc3h10 rna, Mob3b rna, Mt4 rna, Bdkrb1 rna, Hmox1 rna, 6030452D12Rik rna, Ubr3 rna, Ikbke rna, Ctnna1 rna, Dcaf7 rna, Kndc1 rna, Camk1g rna, Dcaf5 rna, Hira rna, Ranbp2 rna, Kpnb1 rna, Mink1 rna, BC025446 rna, 1700019G17Rik rna, Ddx17 rna, Taar9 rna, Pgf rna, Mapk8ip2 rna, Rps2 rna, Slc25a4 rna, Chid1 rna, Slc25a1 rna, Pycrl rna, Tmprss3 rna, Gm6460 rna, Draxin rna, Tnxb rna, Fus rna, Rangap1 rna, Stk17b rna, Gtpbp6 rna, Fgfr4 rna, Miox rna, 2310061C15Rik rna, Tnrc6c rna, Nlrc5 rna, Epn1 rna, Dlst rna, Neu1 rna, Asb13 rna, Rere rna, Luc7l2 rna, Srsf1 rna, Ccnc rna, Ebf4 rna, Chd4 rna, Mknk2 rna, Hadh rna, Scarf2 rna, 2310036O22Rik rna, Acsf2 rna, Cxcr4 rna, Ddi2 rna, Mtch2 rna, Zfp692 rna, Ifngr2 rna, March6 rna, Rundc3a rna, Snhg3 rna, Kpna2 rna, Sox15 rna, BC005537 rna, Hdac10 rna, Pcsk7 rna, Npm3 rna, Pfkl rna, Gabarap rna, Serpina10 rna, Ddx51 rna, Sdk2 rna, Csnk1g2 rna, Pi4ka rna, Rnf115 rna, Sumo3 rna, Gnpat rna, Masp2 rna, Tbrg4 rna, Vamp2 rna, Sdf2l1 rna, Alg9 rna, Cth rna, Parvg rna, Tssk5 rna, Sh3rf1 rna, Zranb2 rna, Sec24c rna, Recql5 rna, Psmd6 rna, Parl rna, Rsl24d1 rna, Rnf5 rna, Mdn1 rna, Rab4b rna, Rexo1 rna, Thumpd3 rna, Atp13a2 rna, Pou2af1 rna, Timm23 rna, Chd3 rna, Tmbim6 rna, Ifrd2 rna, Srsf5 rna, Gnas rna, Smg5 rna, Hnrnpab rna, Mal rna, Pex19 rna, Srpr rna, Rnf4 rna, Olfr1163 rna, Traf2 rna, Bap1 rna, Aspa rna, Shisa5 rna, Acaca rna, Ddx50 rna, Olfr684 rna, Rbx1 rna, Coq6 rna, Dtnb rna, Eif4g1 rna, Morc2a rna, Opn5 rna, Anapc2 rna, Lrrc33 rna, Rabggtb rna, Pdia6 rna, Tcf3 rna, Glt8d1 rna, Wdr61 rna, Inhbb rna, Adnp2 rna, Ilf3 rna, Ubp1 rna, Ranbp3 rna, R3hdm1 rna, Mcm7 rna, Xrn2 rna, Hiat1 rna, Mcm4 rna, Pa2g4 rna, P2rx4 rna, Dand5 rna, Slc29a1 rna, Elovl1 rna, Ccna2 rna, Rbm38 rna, Dtymk rna, Appbp2 rna, ORF61 rna, Mef2d rna, Mkrn1 rna, Tkt rna, Ddx49 rna, Dgkz rna, Amy1 rna, Nat10 rna, Ankzf1 rna, Cabin1 rna, Ptp4a2 rna, Lactb2 rna, Pml rna, Imp3 rna, Polr2d rna, Bst2 rna, Emd rna, 2010204K13Rik rna, D4Wsu53e rna, Lrrc71 rna, Rcl1 rna, Arhgap23 rna, Ahcy rna, Bhlhe40 rna, Cyb5r1 rna, Bag3 rna, Ivns1abp rna, Lphn1 rna, Ak2 rna, Spcs3 rna, Tug1 rna, Nedd8 rna, B4galt1 rna, Pitpnm2 rna, 2410001C21Rik rna, Actc1 rna, Rasal1 rna, Rnf123 rna, TDPOZ1 rna, 1300001I01Rik rna, Xrcc6bp1 rna, Rer1 rna, Cyb5b rna, Pcnp rna, Stmn1 rna, Nup62 rna, Gna11 rna, Ncapd2 rna, Dpp7 rna, Vipas39 rna, Arfgap1 rna, Cd72 rna, Mll2 rna, Klhdc2 rna, Mll3 rna, Rmnd1 rna, 2810008D09Rik rna, Wdr77 rna, Slc35c2 rna, Tlk2 rna, Pdcd6 rna, Irf3 rna, Rgl2 rna, Rrnad1 rna, Clk1 rna, BC005624 rna, Zcchc17 rna, Fermt3 rna, Dync1li1 rna, Ing4 rna, Ace rna, Mettl22 rna, Tef rna, Dnaja3 rna, Pafah1b3 rna, Pdcd11 rna, Atp2a1 rna, Sall1 rna, Ctsa rna, Atg4d rna, Rbm6 rna, Slc25a12 rna, Psmb7 rna, Dctn2 rna, Ino80 rna, Chtop rna, Fbxl3 rna, Bmi1 rna, Csnk1d rna, Arl1 rna, Clcn4-2 rna, Tuba3a rna, Oxct1 rna, Trim25 rna, Tbc1d23 rna, Pnp rna, Mbtd1 rna, Trim11 rna, Akt3 rna, Kif1c rna, Prpsap1 rna, Smap2 rna, Larp1 rna, Olfr456 rna, Supt4h1 rna, Spata2 rna, Uhrf1bp1l rna, Sae1 rna). rna immunoprecipitation, B cell, spleen, PMID 23553835